the 41bb-dependent immune response

Organism: Homo sapiens
Source: BioCarta (as imported by the Pathway Interaction Database) 41bbpathway

Steps (the source gives no order; links and order are inferred where one step's product is used by another):

(1) Complex assembly
Inputs: 4-1BBL (TNFSF9) [extracellular region] + 4-1BB/TRAF2
Outputs: 4-1BBL/4-1BB/TRAF2
Where:
  4-1BB/TRAF2 = complex of 4-1BB (TNFRSF9), TRAF2
  4-1BBL/4-1BB/TRAF2 = complex of 4-1BBL (TNFSF9), 4-1BB (TNFRSF9), TRAF2
Next: step 2

(2)
Inputs: ASK1 (MAP3K5)
Outputs: ASK1 (MAP3K5) {active}
Catalyst: 4-1BBL/4-1BB/TRAF2
Next: step 3

(3)
Inputs: MEK3/MEK6
Outputs: MEK3/MEK6 {active}
Catalyst: ASK1 (MAP3K5) {active}
Where:
  MEK3/MEK6 = any of MEK3 (MAP2K3), MEK6 (MAP2K6)
  MEK3/MEK6 {active} = any of MEK3 (MAP2K3), MEK6 (MAP2K6)
Next: step 4

(4)
Inputs: p38 (MAPK14)
Outputs: p38 (MAPK14) {active}
Catalyst: MEK3/MEK6 {active}
Next: step 6, step 5

(5)
Inputs: p38 (MAPK14) {active}
Outputs: p38 (MAPK14)
Catalyst: SB203580
Next: step 4

(6)
Inputs: ATF-2 (ATF2)
Outputs: ATF-2 (ATF2) {active}
Compartment: nucleus
Catalyst: p38 (MAPK14) {active}

(7) Gene expression
Product: IL-4 (IL4)

(8) Gene expression
Product: IFN-gamma (IFNG)

(9) Gene expression
Product: IL-2 (IL2)

Participating genes (11): ATF2, IFNG, IL2, IL4, MAP2K3, MAP2K6, MAP3K5, MAPK14, TNFRSF9, TNFSF9, TRAF2